Organism: Salmonella typhimurium LT2
Source: RegPrecise 3
Regulator type: Transcription factor
Regulation mode: activator (repressor)
Size: 87 genes in 23 operons
Method: comparative genomics reconstruction; positions are relative to the first gene's start codon

Regulated operons:
- fixA-fixB-fixC-fixX. Site: TAACTCATGATGGGTA at -365 (score 4). Genes: fixA (STM0075): Flavoprotein involved in anaerobic carnitine metabolism; fixB (STM0076): Flavoprotein involved in anaerobic carnitine metabolism; fixC (STM0077): Flavoprotein involved in anaerobic carnitine metabolism (EC 1.5.5.-); fixX (STM0078): Predicted ferredoxin involved in anaerobic carnitine metabolism.
- narG-narH-narJ-narI. Site: TCCTCCCAAAGGAGTA at -159 (score 4.3). Genes: narG (STM1764): Respiratory nitrate reductase, alpha chain (EC 1.7.99.4); narH (STM1763): Respiratory nitrate reductase, beta chain (EC 1.7.99.4); narJ (STM1762): Respiratory nitrate reductase, delta chain (EC 1.7.99.4); narI (STM1761): Respiratory nitrate reductase, gamma chain (EC 1.7.99.4).
- dnrN. Site: CACCCCGAAAGAGTTA at -78 (score 3.9). Genes: dnrN (STM4399): Nitric oxide-dependent regulator DnrN.
- talA-tktB. Site: TACTTTTCAAGGAGTA at -22 (score 4.2). Genes: talA (STM2473): Transaldolase (EC 2.2.1.2); tktB (STM2474): Transketolase (EC 2.2.1.1).
- fdnG-fdnH-fdnI. Site: TACCTCCCTGGAGTTA at -188 (score 4.1). Genes: fdnG (STM1570): Formate dehydrogenase N, alpha subunit (EC 1.2.1.2); fdnH (STM1569): Formate dehydrogenase N, beta subunit (EC 1.2.1.2); fdnI (STM1568): Formate dehydrogenase N, gamma subunit (EC 1.2.1.2).
- ompW. Site: TACTTCATTGTGGGTA at -55 (score 4.7). Genes: ompW (STM1732): Outer membrane protein W precursor.
- adhE. Site: TACTCAGAAGTGAGTA at -216 (score 4.6). Genes: adhE (STM1749): Alcohol dehydrogenase (EC 1.1.1.1); Acetaldehyde dehydrogenase (EC 1.2.1.10).
- modA-modB-modC. Site: TAATCGTTAATGGGTA at -91 (score 4.2). Genes: modA (STM0781): Molybdenum ABC transporter, substrate-binding protein (TC 3.A.1.8.1); modB (STM0782): Molybdenum ABC transporter, permease protein (TC 3.A.1.8.1); modC (STM0783): Molybdenum ABC transporter, ATP-binding protein (TC 3.A.1.8.1).
- narX-narL. Sites: TTACCCTTAATGAGTA at -230 (score 4.3); TAACTCGTTATAGGTA at -120 (score 4.5). Genes: narX (STM1766): Nitrate/nitrite sensor protein NarX (EC 2.7.3.-); narL (STM1767): Nitrate/nitrite response regulator protein NarL, LuxR family.
- narK. Sites: TACCTATAACGAGTTA at -236 (score 4.2); TACTCATTAAGGGTAA at -126 (score 4). Genes: narK (STM1765): Nitrate/nitrite antiporter.
- atpI-atpB-atpE-atpF-atpH-atpA-atpG-atpD-atpC. Site: TACCTCGAAGTGAGCA at -30 (score 4.5). Genes: atpI (STM3872): ATP synthase maturation; atpB (STM3871): ATP synthase, F0 complex, A chain (EC 3.6.3.14); atpE (STM3870): ATP synthase, F0 complex, C chain (EC 3.6.3.14); atpF (STM3869): ATP synthase, F0 complex, B chain (EC 3.6.3.14); atpH (STM3868): ATP synthase, F1 complex, delta chain (EC 3.6.3.14); atpA (STM3867): ATP synthase, F1 complex, alpha chain (EC 3.6.3.14); atpG (STM3866): ATP synthase, F1 complex, gamma chain (EC 3.6.3.14); atpD (STM3865): ATP synthase, F1 complex, beta chain (EC 3.6.3.14); atpC (STM3864): ATP synthase, F1 complex, epsilon chain (EC 3.6.3.14).
- hcp-hcr. Site: TACCTCTTTGGCGGTA at -143 (score 4.8). Genes: hcp (STM0937): Hydroxylamine reductase (EC 1.7.-.-); hcr (STM0936): NADH oxidoreductase hcr (EC 1.-.-.-).
- yfbV-yfbU-yfbT-yfbS. Site: TACCTGATAGTGGGTA at -104 (score 4.3). Genes: yfbV (STM2336): Predicted membrane protein; yfbU (STM2335): Conserved hypothetical protein; yfbT (STM2334): Predicted phosphatase; yfbS (STM2333): Predicted transport protein.
- caiT-caiA-caiB-caiC-caiD-caiE. Site: TACCCATCATGAGTTA at -131 (score 4.1). Genes: caiT (STM0074): L-carnitine/gamma-butyrobetaine antiporter; caiA (STM0073): Crotonobetainyl-CoA dehydrogenase (EC 1.3.99.-); caiB (STM0072): Crotonobetainyl-CoA:carnitine CoA-transferase (EC 2.8.3.-); caiC (STM0071): Crotonobetaine carnitine-CoA ligase (EC 6.3.2.-); caiD (STM0070): Carnitine racemase (EC 5.-.-.-) / Carnitinyl-CoA dehydratase (EC 4.2.1.-); caiE (STM0069): Carnitine operon protein CaiE.
- arcB. Site: TTCCCATAATTGGGTA at -48 (score 4.3). Genes: arcB (STM3328): Aerobic respiration control sensor protein arcB (EC 2.7.3.-).
- nrfA-nrfB-nrfC-nrfD-nrfE-nrfG. Site: TAACTCTAAAGTGGTA at -177 (score 4.5). Genes: nrfA (STM4277): Nitrite reductase, cytochrome c(552); nrfB (STM4278.S): Cytochrome c-type protein NrfB precursor; nrfC (STM4279): Nitrite reductase, Fe-S center subunit; nrfD (STM4280): Nitrite reductase, NrfD component; nrfE (STM4281): Nitrite reductase, cytochrome c-type heme lyase subunit nrfE; nrfG (STM4282): Nitrite reductase, cytochrome c-type heme lyase subunit nrfG.
- pdhR-aceE-aceF-lpd. Site: TACCTCCTGGTGGGTA at -204 (score 4.3). Genes: pdhR (STM0151): Pyruvate utilization transcriptional regulator PdhR, GntR family; aceE (STM0152): Pyruvate dehydrogenase E1 component (EC 1.2.4.1); aceF (STM0153): Dihydrolipoamide acetyltransferase component of pyruvate dehydrogenase complex (EC 2.3.1.12); lpd (STM0154): Dihydrolipoamide dehydrogenase of pyruvate dehydrogenase complex (EC 1.8.1.4).
- dmsA-dmsB-dmsC. Site: TACCCTATTAGGGGTA at -161 (score 4.6). Genes: dmsA (STM0964): Dimethyl sulfoxide reductase, chain A (EC 1.8.99.-); dmsB (STM0965): Dimethyl sulfoxide reductase, chain B (EC 1.8.99.-); dmsC (STM0966): Dimethyl sulfoxide reductase, chain C (EC 1.8.99.-).
- ynfE-ynfF-ynfG-ynfH-dmsD. Site: TACTCCCAAAGGGGTA at -95 (score 5). Genes: ynfE (STM1499): Dimethyl sulfoxide reductase, chain A (EC 1.8.99.-); ynfF (STM1498): Dimethyl sulfoxide reductase, chain A (EC 1.8.99.-); ynfG (STM1497): Dimethyl sulfoxide reductase, chain B (EC 1.8.99.-); ynfH (STM1496): Dimethyl sulfoxide reductase, chain C (EC 1.8.99.-); dmsD (STM1495): Dimethyl sulfoxide reductase chaperone protein dmsD.
- nirB-nirD-nirC-cysG. Site: TACCCATTAAGAGGTA at -101 (score 5). Genes: nirB (STM3474): Nitrite reductase large subunit (EC 1.7.1.4); nirD (STM3475): Nitrite reductase small subunit (EC 1.7.1.4); nirC (STM3476): Nitrite transporter, FNT family; cysG (STM3477): Siroheme synthase / Precorrin-2 oxidase (EC 1.3.1.76) / Sirohydrochlorin ferrochelatase (EC 4.99.1.4) / Uroporphyrinogen-III methyltransferase (EC 2.1.1.107).
- yeaR-yoaG. Site: TAACCAATAAATGGTA at -99 (score 3.7). Genes: yeaR (STM1271): Conserved hypothetical protein; yoaG (STM1272): Conserved hypothetical protein.
- napF-napD-napA-napG-napH-napB-napC-ccmA-ccmB-ccmC-ccmD-ccmE-ccmF-ccmG-ccmH. Site: TACCTCTATCGGGGTA at -132 (score 4.8). Genes: napF (STM2261): Periplasmic nitrate reductase, ferredoxin-type protein NapF; napD (STM2260): Periplasmic nitrate reductase component NapD; napA (STM2259): Periplasmic nitrate reductase precursor (EC 1.7.99.4); napG (STM2258): Periplasmic nitrate reductase, ferredoxin-type protein NapG; napH (STM2257): Periplasmic nitrate reductase, polyferredoxin NapH; napB (STM2256): Nitrate reductase cytochrome c550-type subunit; napC (STM2255): Cytochrome c-type protein NapC; ccmA (STM2254): ABC transporter involved in cytochrome c biogenesis, ATPase component CcmA; ccmB (STM2253): ABC transporter involved in cytochrome c biogenesis, CcmB subunit; ccmC (STM2252): Cytochrome c-type biogenesis protein CcmC, putative heme lyase for CcmE; ccmD (STM2251): Cytochrome c-type biogenesis protein CcmD, interacts with CcmCE; ccmE (STM2250): Cytochrome c-type biogenesis protein CcmE, heme chaperone; ccmF (STM2249): Cytochrome c heme lyase, subunit CcmF; ccmG (STM2248): Cytochrome c-type biogenesis protein CcmG/DsbE, thiol:disulfide oxidoreductase; ccmH (STM2247): Cytochrome c heme lyase, subunit CcmH.
- frdA-frdB-frdC-frdD. Site: TACCCATAAAGGAGCA at -100 (score 4.7). Genes: frdA (STM4343): Fumarate reductase subunit A (EC 1.3.5.4); frdB (STM4342): Fumarate reductase subunit B (EC 1.3.5.4); frdC (STM4341): Fumarate reductase subunit C (EC 1.3.5.4); frdD (STM4340): Fumarate reductase subunit D (EC 1.3.5.4).

Regulon: NarP regulon
Biological process: Nitrate and nitrite respiration
Effector: Nitrate; Nitrite
Regulator family: LuxR
Regulator locus tag: STM2246
Regulog: NarP - Enterobacteriales
